Regulated entity: UBE3A
Type: protein
Organism: Homo sapiens
Identifier: Q05086
Protein name: Ubiquitin-protein ligase E3A

Curated causal relations that act on it:
Ub:E2 (complex: E2 conjugating enzyme, Ubiquitin) up-regulates the activity of UBE3A by ubiquitination.
  Evidence (PMID 34199813; Homo sapiens): The ubiquitination process is mediated sequentially by three classes of enzymes consisting of a Ub-activating enzyme E1, a Ub-conjugating enzyme E2, and a Ub ligase E3. Ub is first activated by E1 in an adenosine 5′-triphosphate (ATP)-dependent manner t

ABL1 (Tyrosine-protein kinase ABL1) down-regulates the activity of UBE3A by phosphorylation at Tyr659 (GDSHPVLyQSLKDLL).
  Evidence (PMID 23581475; Homo sapiens): Our results suggest that c-Abl protects p53 from HPV-E6-E6AP complex-mediated degradation by phosphorylating E6AP and impairing its E3 ligase activity

PRKACA (cAMP-dependent protein kinase catalytic subunit alpha) down-regulates the activity of UBE3A by phosphorylation at Thr508 (MYSERRItVLYSLVQ).
  Evidence (PMID 26255772; Mus musculus, brain): These data suggest that PKA phosphorylation at T485 inhibits UBE3A ubiquitin ligase activity in cells.

UBE3A (Ubiquitin-protein ligase E3A) destabilizes UBE3A by ubiquitination.
  Evidence (PMID 10864652; Homo sapiens, C-33A cell): We show here that HPV16 E6 promotes the ubiquitination and degradation of E6AP itself.